Pathway: pentose phosphate pathway
Organism: Nitrosopumilus maritimus (strain SCM1)

Class: Carbohydrate degradation

Sub-pathway: D-glyceraldehyde 3-phosphate and beta-D-fructose 6-phosphate from D-ribose 5-phosphate and D-xylulose 5-phosphate (non-oxidative stage)
Step 2 of 3: Transaldolase, gene tal (Nmar_0301), UniProt A9A413, EC 2.2.1.2
  D-sedoheptulose 7-phosphate + D-glyceraldehyde 3-phosphate = D-erythrose 4-phosphate + beta-D-fructose 6-phosphate [RHEA:17053]
  Location: Cytoplasm
  Function: Transaldolase involved in the non-oxidative phase in the pentose phosphate pathway. Catalyzes the reversible conversion of sedoheptulose-7-phosphate and D-glyceraldehyde 3-phosphate into erythrose-4-phosphate and beta-D-fructose 6-phosphate. Transaldolase is important for the balance of metabolites in the pentose-phosphate pathway.
  Evidence for the pathway: by sequence model
